L-kynurenine degradation in Danio rerio (Zebrafish) (Brachydanio rerio)

Class: Amino-acid degradation

Member: 2-aminomuconic semialdehyde dehydrogenase, gene aldh8a1, UniProt Q66I21, EC 1.2.1.32
  2-aminomuconate 6-semialdehyde + NAD(+) + H2O = (2Z,4E)-2-aminomuconate + NADH + 2 H(+) [RHEA:14469]
  Location: Cytoplasm
  Function: Catalyzes the NAD-dependent oxidation of 2-aminomuconic semialdehyde of the kynurenine metabolic pathway in L-tryptophan degradation.
  Evidence for the pathway: by similarity

Sub-pathway: kynurenate from L-kynurenine
Step 1 of 2: Kynurenine--oxoglutarate transaminase 3, gene kyat3, UniProt Q7T3E5, EC 2.6.1.7, 4.4.1.13, 2.6.1.63
  L-kynurenine + 2-oxoglutarate => kynurenate + L-glutamate + H2O [RHEA:65560]
  L-kynurenine + glyoxylate => kynurenate + glycine + H2O [RHEA:65896]
  3-hydroxy-L-kynurenine + glyoxylate => xanthurenate + glycine + H2O [RHEA:65900]
  an S-substituted L-cysteine + H2O => a thiol + pyruvate + NH4(+) [RHEA:18121]
  Cofactors: pyridoxal 5'-phosphate
  Function: Catalyzes the irreversible transamination of the L-tryptophan metabolite L-kynurenine to form kynurenic acid (KA), an intermediate in the tryptophan catabolic pathway which is also a broad spectrum antagonist of the three ionotropic excitatory amino acid receptors among others. May catalyze the beta-elimination of S-conjugates and Se-conjugates of L-(seleno)cysteine, resulting in the cleavage of the C-S or C-Se bond.
  Evidence for the pathway: by similarity
